Compound: 2-Acetamidoethylphosphonate
KEGG compound C21403

Properties
  Formula: C4H10NO4P
  Exact mass: 167.0347
  Mol weight: 167.10

Reactions
  Acetyl-CoA + 2-Aminoethylphosphonate <=> 2-Acetamidoethylphosphonate + CoA (R11479, EC 2.3.1.280)
  2-Acetamidoethylphosphonate <=> N-Ethylacetamide (R11480)

Pathways
  Phosphonate and phosphinate metabolism (map00440)

Cross-references
  PubChem: 328082946
